# SdhR regulon

Organism: Methylotenera mobilis JLW8
Source: RegPrecise 3
Regulator type: Transcription factor
Size: 18 genes in 2 operons
Method: comparative genomics reconstruction; positions are relative to the first gene's start codon

Regulated operons:
Operon COG2301-COG2030-citE-prpB-gltA
  Site: TTTTATATCTTATATAAGACATAAGA at -91 (score 7.4)
  COG2301 (Mmol_0753): Citrate lyase beta subunit
  COG2030 (Mmol_0752): Acyl dehydratase
  citE (Mmol_0751): Citrate lyase beta chain (EC 4.1.3.6)
  prpB (Mmol_0750): Methylisocitrate lyase (EC 4.1.3.30)
  gltA (Mmol_0749): 2-methylcitrate synthase (EC 2.3.3.5)
Operon sdhR-Mmol_0755-MB2181_04035-sdhC-sdhD-sdhA-sdhB-COG2938-citE-MB2181_04000-fumA-Mmol_0765-acnB
  Site: TCTTATGTCTTATATAAGATATAAAA at -115 (score 7.4)
  sdhR (Mmol_0754): Transcriptional regulator of TCA cycle, GntR family
  Mmol_0755: hypothetical protein
  MB2181_04035 (Mmol_0756): Malate dehydrogenase (oxaloacetate-decarboxylating) (NADP(+))
  sdhC (Mmol_0757): Succinate dehydrogenase cytochrome b-556 subunit
  sdhD (Mmol_0758): Succinate dehydrogenase, hydrophobic subunit, cytochrome b556
  sdhA (Mmol_0759): Succinate dehydrogenase flavoprotein subunit (EC 1.3.99.1)
  sdhB (Mmol_0760): Succinate dehydrogenase iron-sulfur protein (EC 1.3.99.1)
  COG2938 (Mmol_0761): succinate dehydrogenase iron-sulfur subunit
  citE (Mmol_0762): Citrate lyase beta chain (EC 4.1.3.6)
  MB2181_04000 (Mmol_0763): acetyl-coenzyme A synthetase family protein
  fumA (Mmol_0764): Fumarate hydratase class I (EC 4.2.1.2)
  Mmol_0765: hypothetical protein
  acnB (Mmol_0766): Aconitate hydratase (EC 4.2.1.3)

Biological process: Tricarboxylic acid cycle
Regulator family: GntR/Others
Regulator locus tag: Mmol_0754
Regulog: SdhR - Various betaproteobacteria
